AMP biosynthesis via de novo pathway in Rhodopseudomonas palustris (strain BisB5)

Class: Purine metabolism

Sub-pathway: AMP from IMP
Step 1 of 2: Adenylosuccinate synthetase, gene purA (RPD_3894), UniProt Q131X4, EC 6.3.4.4
  IMP + L-aspartate + GTP = N(6)-(1,2-dicarboxyethyl)-AMP + GDP + phosphate + 2 H(+) [RHEA:15753]
  Cofactors: Mg(2+)
  Location: Cytoplasm
  Function: Plays an important role in the de novo pathway of purine nucleotide biosynthesis. Catalyzes the first committed step in the biosynthesis of AMP from IMP.
  Evidence for the pathway: by sequence model
